MIR210HG (Homo sapiens): relations recorded in Comparative Toxicogenomics Database
Pathway Commons computed the links between genes from records about chemicals. Many just mean that two genes share a chemical or a treatment in the cited papers.

MIR210HG has its expression controlled by NOG [PMID 27188386].
MIR210HG is affected by 4,4'-sulfonyldiphenol [PMID 27685785]; Lactic Acid [PMID 30851411]; N-Nitrosopyrrolidine [PMID 32234424]; S-(1,2-dichlorovinyl)-L-cysteine [PMID 33725128]; acrylamide [PMID 32763439]; aristolochic acid A [PMID 33212167]; avobenzone [PMID 31016361]; birabresib [PMID 35486664]; bisphenol A [PMID 30903817]; carbamazepine [PMID 25979313]; dorsomorphin [PMID 27188386]; fipronil [PMID 28991164]; leflunomide [PMID 28988120]; mercury dibromide [PMID 26272509, 27188386]; methylisothiazolinone [PMID 31629900]; methylmercury chloride [PMID 28001369]; nickel atom [PMID 24768652]; p-chloromercuribenzoic acid [PMID 26272509, 27188386]; perfluorooctanoic acid [PMID 36326898]; phenylmercury acetate [PMID 26272509]; propofol [PMID 35238236]; sodium arsenite [PMID 29301061]; sunitinib [PMID 31533062]; thimerosal [PMID 27188386]; valproic acid [PMID 24383497].
MIR210HG is affected by vorinostat [PMID 27188386].